ATP-sensitive inward rectifier potassium channel 11 (gene KCNJ11, UniProt Q14654, HMDBP02918, locus 11p15.1); also called IKATP, Inward rectifier K(+) channel Kir6.2, Potassium channel, inwardly rectifying subfamily J member 11

Organism: Homo sapiens
Location: Membrane; Multi-pass membrane protein
General function: Involved in inward rectifier potassium channel activity
Specific function: This receptor is controlled by G proteins. Inward rectifier potassium channels are characterized by a greater tendency to allow potassium to flow into the cell rather than out of it. Their voltage dependence is regulated by the concentration of extracellular potassium; as external potassium is raised, the voltage range of the channel opening shifts to more positive voltages. The inward rectification is mainly due to the blockage of outward current by internal magnesium. Can be blocked by extracellular barium
Domains: IRK (PF01007)

Pathways:
Acebutolol Action Pathway (SMP00296); Alprenolol Action Pathway (SMP00297); Amiodarone Action Pathway (SMP00665); Amlodipine Action Pathway (SMP00376); Arbutamine Action Pathway (SMP00664); Atenolol Action Pathway (SMP00298); Betaxolol Action Pathway (SMP00299); Bevantolol Action Pathway (SMP00668); Bisoprolol Action Pathway (SMP00300); Bopindolol Action Pathway (SMP00657); Bupranolol Action Pathway (SMP00670); Carteolol Action Pathway (SMP00658); Carvedilol Action Pathway (SMP00367); Diltiazem Action Pathway (SMP00359); Disopyramide Action Pathway (SMP00325); Dobutamine Action Pathway (SMP00662); Epinephrine Action Pathway (SMP00661); Esmolol Action Pathway (SMP00301); Felodipine Action Pathway (SMP00377); Flecainide Action Pathway (SMP00331); Fosphenytoin (Antiarrhythmic) Action Pathway (SMP00326); Ibutilide Action Pathway (SMP00332); Isoprenaline Action Pathway (SMP00663); Isradipine Action Pathway (SMP00378); Labetalol Action Pathway (SMP00368); Levobunolol Action Pathway (SMP00666); Lidocaine (Antiarrhythmic) Action Pathway (SMP00328); Metipranolol Action Pathway (SMP00667); Metoprolol Action Pathway (SMP00302); Mexiletine Action Pathway (SMP00329); Muscle/Heart Contraction (SMP00588); Nadolol Action Pathway (SMP00303); Nebivolol Action Pathway (SMP00366); Nifedipine Action Pathway (SMP00379); Nimodipine Action Pathway (SMP00380); Nisoldipine Action Pathway (SMP00381); Nitrendipine Action Pathway (SMP00382); Oxprenolol Action Pathway (SMP00304); Penbutolol Action Pathway (SMP00305); Phenytoin (Antiarrhythmic) Action Pathway (SMP00327); Pindolol Action Pathway (SMP00306); Practolol Action Pathway (SMP00669); Procainamide (Antiarrhythmic) Action Pathway (SMP00324); Propranolol Action Pathway (SMP00307); Quinidine Action Pathway (SMP00323); Sotalol Action Pathway (SMP00660); Timolol Action Pathway (SMP00659); Tocainide Action Pathway (SMP00330); Verapamil Action Pathway (SMP00375)

Associated metabolites:
Magnesium; Verapamil; Adenosine triphosphate; Potassium; Glimepiride (PMID 11325810, 12086984, 12703060); Ibutilide (PMID 15926871, 9257085); O-Desmethylverapamil (D-702) (PMID 11752352, 17038430, 17409272); Levosimendan (PMID 17452812); Glyburide (PMID 12145099, 12213059, 12359624, 15082027, 15294453); Diazoxide (PMID 10518593, 10581306, 10604939, 11808879, 12770942); Thiamylal (PMID 14739809, 10754636, 15852621)

Gene Ontology:
Component: cell part; membrane
Function: cation channel activity; transmembrane transporter activity; substrate-specific transmembrane transporter activity; ion transmembrane transporter activity; ion channel activity; potassium channel activity; voltage-gated potassium channel activity; inward rectifier potassium channel activity; atp-activated inward rectifier potassium channel activity; transporter activity
Process: potassium ion transport; monovalent inorganic cation transport; establishment of localization; transport; cation transport; ion transport

References:
PMID 15489334, PMID 16554811, PMID 10391210, PMID 10338089, PMID 7502040, PMID 12524280, PMID 7847376, PMID 8923010, PMID 8897013, PMID 9032109, PMID 10204114, PMID 12364426, PMID 15448106, PMID 15448107, PMID 15292329, PMID 15579781, PMID 15115830, PMID 15583126, PMID 15807877, PMID 15718250, PMID 15580558, PMID 15562009, PMID 15784703, PMID 15998776, PMID 16731833, PMID 16609879, PMID 16429405, PMID 16332676, PMID 16357843, PMID 17213273